col12a1b (ZFIN:ZDB-GENE-120215-116)
GO-CAM causal activity model. Organism: Danio rerio.

Annotated activities:
- col12a1b acts causally upstream of or within regulation of axon regeneration [genetic interaction: PMID 28743881]
- col12a1b acts causally upstream of or within regeneration [genetic interaction: PMID 28743881]